Biosynthetic pathway of astaxanthin from Beta-carotene with bacterial enzymes
Astaxanthin: Past, Present, and Future. Yasuhiro Nishida, et al. Mar Drugs. 2023 Oct;21(10):514. PMC10608541, F8

Biosynthetic pathway of astaxanthin from β-carotene with bacterial enzymes. β-Carotene (β-carotenoid) 3,3′-hydroxylase and 4,4′-ketolase are shown with blue and orange letters, respectively. In this figure, the maximal levels of catalytic activities are shown concerning CrtR and CrtO. Generally, the catalytic activity from adonixanthin to astaxanthin is weak, even with CrtW. This pathway is based on bacterial enzymes. However, the functions of green algal BHY and BKT are the same as those of CrtZ and CrtW, respectively.
